Fructose and Mannose Metabolism in Saccharomyces cerevisiae
Subsystem of OptFlux repository model iMH805_775, a genome-scale metabolic model of Saccharomyces cerevisiae. It holds 7 reactions.

- ATP + D-Fructose 1-phosphate ⇌ ADP + D-Fructose 1,6-bisphosphate + H+ in the cytoplasm. fructose-1-phosphate kinase, no gene assigned.
- GTP + H+ + D-Mannose 1-phosphate ⇌ GDP-D-mannose + Diphosphate in the cytoplasm. mannose-1-phosphate guanylyltransferase (EC 2.7.7.13), no gene assigned.
- D-Mannose 1-phosphate ⇌ D-Mannose 6-phosphate in the cytoplasm. phosphomannomutase (EC 5.4.2.8), no gene assigned.
- D-Mannose 6-phosphate ⇌ D-Fructose 6-phosphate in the cytoplasm. mannose-6-phosphate isomerase (EC 5.3.1.8), no gene assigned.
- D-Fructose 2,6-bisphosphate + H2O ⇌ D-Fructose 6-phosphate + Phosphate in the cytoplasm. Fructose-2,6-bisphosphate 2-phosphatase (EC 3.1.3.46), no gene assigned.
- ATP + D-Fructose 6-phosphate ⇌ ADP + D-Fructose 2,6-bisphosphate + H+ in the cytoplasm. 6-phosphofructo-2-kinase (EC 2.7.1.105), no gene assigned.
- ATP + D-Fructose 6-phosphate ⇌ ADP + D-Fructose 2,6-bisphosphate + H+ in the cytoplasm. 6-phosphofructo-2-kinase (EC 2.7.1.105), no gene assigned.